# Cabozantinib s-malate (USAN)
KEGG drug D10095
Also called: Cabozantinib malate (JAN); Cometriq (TN); Cabometyx (TN)

## Properties
* Formula: C28H24FN3O5. C4H6O5
* Exact mass: 635.1915
* Mol weight: 635.59

## Efficacy
* Antineoplastic, Receptor tyrosine kinase inhibitor

## Diseases
* Medullary thyroid cancer
* Renal cell carcinoma
* Hepatocellular carcinoma
* Differentiated thyroid cancer

## Targets
* VEGFR2 (KDR)
* MET
* AXL

## Pathways of the targets
* MAPK signaling pathway (hsa04010)
* Ras signaling pathway (hsa04014)
* PI3K-Akt signaling pathway (hsa04151)
* VEGF signaling pathway (hsa04370)
* Pathways in cancer (hsa05200)
* Renal cell carcinoma (hsa05211)

## Class
* Antineoplastic
* DG01918  Tyrosine kinase inhibitor
* DG01917  Receptor tyrosine kinase inhibitor

## Classification
* Anatomical Therapeutic Chemical (ATC) classification > L ANTINEOPLASTIC AND IMMUNOMODULATING AGENTS > L01 ANTINEOPLASTIC AGENTS > L01E PROTEIN KINASE INHIBITORS > L01EX Other protein kinase inhibitors > L01EX07 Cabozantinib
* USP drug classification > Antineoplastics > Molecular Target Inhibitors > Multitargeted Kinase Inhibitors > Cabozantinib
* Therapeutic category of drugs in Japan > 4  Agents affecting cellular function > 42  Antineoplastics > 429  Miscellaneous > 4291  Other Antitumors
* Drug groups > Antineoplastic > DG01918  Tyrosine kinase inhibitor > DG01917  Receptor tyrosine kinase inhibitor > DG01670  Cabozantinib
* Target-based classification of drugs > Protein kinases > Receptor tyrosine kinases (RTK) > VEGFR family > VEGFR2 (KDR)
* Target-based classification of drugs > Protein kinases > Receptor tyrosine kinases (RTK) > MET family > MET
* Target-based classification of drugs > Protein kinases > Receptor tyrosine kinases (RTK) > AXL family > AXL
* New drug approvals in the USA [br08319.html] > New molecular entities and new therapeutic biological products
* New drug approvals in Europe [br08329.html] > European public assessment reports (EPAR) authorised medicine
* New drug approvals in Japan [br08318.html] > Drugs with new active ingredients
* New drug approvals in the USA, Europe and Japan [br08328.html] > Approval dates by FDA, EMA and PMDA

## Comment
* Therapeutic category: 4291
* ATC code: L01EX07
* Chemical structure group: DG01670
* Product (DG01670): D10095<JP/US>

## Cross-references
* CAS: 1140909-48-3
* PubChem: 163312228
* ChEBI: 72319
